SHC1 events in EGFR signaling

Organism: Homo sapiens
Source: Reactome R-HSA-180336

Parent pathway: Signaling by EGFR

GRB2 can bind EGFR directly or through another SH2-containing protein, SHC1. This association leads to RAS activation.
References, PMID: 8755247, 11498013

Steps in order:

Step 1. SHC1 binds to the phosphorylated EGF receptor:ligand complex
SHC1 (Src homology 2 domain-containing) transforming protein can bind to either phosphorylated tyrosine sites Y1172 (p-Y1172) i.e. Y1148 (p-Y1148) in the mature protein and/or tyrosine Y1197 (p-Y1197) i.e. Y1173 (p-Y1173) in the mature protein on the EGF receptor. The N-terminal phosphotyrosine binding domain (PBD) of SHC1, also known as the phosphotyrosine interaction (PI) domain, binds to phosphorylated p-Y1172 (i.e. p-Y1148) of EGFR, which is part of the NPXpY motif. The SH2 domain of SHC1 binds to p-Y1192 (i.e. p-Y1173) of EGFR (Batzer et al. 1995, Songyang et al. 1995, Sakaguchi et al. 1998).
Inputs: SHC1(1-583) [cytosol] + EGF-like ligands:p-6Y EGFR dimer [plasma membrane]
Outputs: EGF-like ligands:p-6Y EGFR:SHC1 [plasma membrane]
Where:
  EGF-like ligands:p-6Y EGFR dimer = complex of 2 EGF-like ligands, 2 p-6Y-EGFR
  EGF-like ligands = any of EGF, TGFA(40-89), AREG(101-187), EPGN(23-154), BTC(32-111), EREG(63-108), HBEGF(63-148)
  p-6Y-EGFR: with O4'-phospho-L-tyrosine at 1016, O4'-phospho-L-tyrosine at 1069, O4'-phospho-L-tyrosine at 1092, O4'-phospho-L-tyrosine at 1110, O4'-phospho-L-tyrosine at 1172, O4'-phospho-L-tyrosine at 1197
  EGF-like ligands:p-6Y EGFR:SHC1 = complex of SHC1(1-583), EGF-like ligands:p-6Y EGFR dimer
References, PMID: 7542744, 7541030, 9544989
Follows, from another pathway: EGFR autophosphorylation (in Signaling by EGFR); Phosphorylation of EGFR by SRC kinase (in Signaling by EGFR)
Leads to: step 2

Step 2. SHC1 phosphorylation by phosphorylated EGFR
Once bound to EGFR, SHC1 is phosphorylated on two tyrosines (Y349, Y350).
Inputs: EGF-like ligands:p-6Y EGFR:SHC1 [plasma membrane] + 2 ATP [cytosol]
Outputs: EGF:Phospho-EGFR:Phospho-SHC [plasma membrane] + 2 ADP [cytosol]
Catalyst: EGF-like ligands:p-6Y EGFR:SHC1 [plasma membrane], transmembrane receptor protein tyrosine kinase activity (active unit: EGFR) (EC 2.7.10.1)
Where:
  EGF:Phospho-EGFR:Phospho-SHC = complex of p-Y349,Y350-SHC1, EGF-like ligands:p-6Y EGFR dimer
  p-Y349,Y350-SHC1: with O4'-phospho-L-tyrosine at 349, O4'-phospho-L-tyrosine at 350
References, PMID: 8036006, 7535773
Leads to: step 3

Step 3. GRB2:SOS1 binds to phosphorylated SHC1 in complex with EGFR
The tyrosine sites on SHC1 become possible binding sites for the GRB2:SOS1 complex.
Inputs: GRB2-1:SOS1 [cytosol] + EGF:Phospho-EGFR:Phospho-SHC [plasma membrane]
Outputs: GRB2:SOS-Phospho-SHC:EGF:Phospho-EGFR dimer [plasma membrane]
Where:
  GRB2-1:SOS1 = complex of GRB2-1, SOS1
  GRB2:SOS-Phospho-SHC:EGF:Phospho-EGFR dimer = complex of GRB2-1:SOS1, EGF:Phospho-EGFR:Phospho-SHC
References, PMID: 8493579
Follows, from another pathway: GRB2-1 binds SOS1 (in GRB2 events in EGFR signaling)
Leads to: step 4
Leads on, in another pathway, to: RAS GEFs promote RAS nucleotide exchange (in RAF/MAP kinase cascade)

Step 4. SOS1-mediated nucleotide exchange of RAS (EGF:EGFR:SHC1:GRB2:SOS1)
Son of sevenless homolog 1 (SOS1) is the guanine nucleotide exchange factor (GEF) for rat sarcoma (RAS) protein. SOS1 activates RAS nucleotide exchange from the inactive form (bound to GDP) to an active form (bound to GTP).
Inputs: p21 RAS:GDP [plasma membrane] + GTP [cytosol]
Outputs: GDP [cytosol] + p21 RAS:GTP [plasma membrane]
Catalyst: GRB2:SOS-Phospho-SHC:EGF:Phospho-EGFR dimer [plasma membrane], guanyl-nucleotide exchange factor activity (active unit: SOS1)
Where:
  p21 RAS:GDP = complex of GDP, mature p21 RAS
  mature p21 RAS = any of S-Farn-Me-PalmS KRAS4A, S-Farn-Me PalmS NRAS, S-Farn-Me-2xPalmS HRAS, S-Farn-Me KRAS4B
  S-Farn-Me-PalmS KRAS4A: with S-farnesyl-L-cysteine methyl ester at 186, S-palmitoyl-L-cysteine at 180
  S-Farn-Me PalmS NRAS: with S-farnesyl-L-cysteine methyl ester at 186, S-palmitoyl-L-cysteine at 181
  S-Farn-Me-2xPalmS HRAS: with S-farnesyl-L-cysteine methyl ester at 186, S-palmitoyl-L-cysteine at 181, S-palmitoyl-L-cysteine at 184
  S-Farn-Me KRAS4B: with S-farnesyl-L-cysteine methyl ester at 185
  p21 RAS:GTP = complex of GTP, mature p21 RAS
References, PMID: 8493579

Members (14): AREG, BTC, EGF, EGFR, EPGN, EREG, GRB2, HBEGF, HRAS, KRAS, NRAS, SHC1, SOS1, TGFA